Ro 4-6790
Mus musculus, Comparative Toxicogenomics Database, MeSH C114163

Interactions in context:
- Ro 4-6790 inhibits the reaction [Serotonin results in decreased phosphorylation of PPP1R1B protein] (PMID 11880652)
- Ro 4-6790 inhibits the reaction [Serotonin results in increased phosphorylation of PPP1R1B protein] (PMID 11880652)
